Glycerophospholipid Metabolism in Escherichia coli UM146 (part 2 of 2)
Subsystem of iUMN146_1321, a genome-scale metabolic model of Escherichia coli UM146. It holds 246 reactions and 24 genes.

- 2-Acyl-sn-glycero-3-phosphoethanolamine (n-C18:1) + ATP + Octadecenoate (n-C18:1) => AMP + Phosphatidylethanolamine (dioctadec-11-enoyl, n-C18:1) + Diphosphate in the cytosol. 2-acyl-glycerophospho-ethanolamine acyltransferase (n-C18:1), encoded by UM146_02245.
- 2-Acyl-sn-glycero-3-phosphoglycerol (n-C18:1) + ATP + Octadecenoate (n-C18:1) => AMP + Phosphatidylglycerol (dioctadec-11-enoyl, n-C18:1) + Diphosphate in the cytosol. 2-acyl-glycerophospho-glycerol acyltransferase (n-C18:1), encoded by UM146_02245.
- Acetol cytosol + H+ + NADH => (R)-Propane-1,2-diol + NAD+ in the cytosol. Aldose reductase (acetol), encoded by gldA [UM146_19985].
- Sn-Glycero-3-phospho-1-inositol + H2O => Glycerol 3-phosphate + H+ + Myo-Inositol in the cytosol. Glycerophosphodiester phosphodiesterase (Glycerophosphoinositol) (EC 3.1.4.44), encoded by ugpQ [UM146_17335].
- Sn-Glycero-3-phospho-1-inositol + H2O => Glycerol 3-phosphate + H+ + Myo-Inositol in the periplasm. Glycerophosphodiester phosphodiesterase (Glycerophosphoinositol) (EC 3.1.4.44), encoded by glpQ [UM146_05615].
- Sn-Glycero-3-phosphocholine + H2O => Choline + Glycerol 3-phosphate + H+ in the cytosol. Glycerophosphodiester phosphodiesterase (Glycerophosphocholine) (EC 3.1.4.46, 3.1.4.2), encoded by ugpQ [UM146_17335].
- Sn-Glycero-3-phosphocholine + H2O => Choline + Glycerol 3-phosphate + H+ in the periplasm. Glycerophosphodiester phosphodiesterase (Glycerophosphocholine) (EC 3.1.4.46, 3.1.4.2), encoded by glpQ [UM146_05615].
- Glycerophosphoserine + H2O => Glycerol 3-phosphate + H+ + L-Serine in the cytosol. Glycerophosphodiester phosphodiesterase (Glycerophosphoserine) (EC 3.1.4.46), encoded by ugpQ [UM146_17335].
- Glycerophosphoserine + H2O => Glycerol 3-phosphate + H+ + L-Serine in the periplasm. Glycerophosphodiester phosphodiesterase (Glycerophosphoserine) (EC 3.1.4.46), encoded by glpQ [UM146_05615].
- 2-dodecanoyl-sn-glycerol 3-phosphate + H2O => Dodecanoate (n-C12:0) + Glycerol 3-phosphate + 2 H+ in the cytosol. Lysophospholipase L2 (2-acylglycerophosphotidate, n-C12:0) (EC 3.1.1.5), encoded by UM146_19260.
- 2-tetradecanoyl-sn-glycerol 3-phosphate + H2O => Glycerol 3-phosphate + 2 H+ + Tetradecanoate (n-C14:0) in the cytosol. Lysophospholipase L2 (2-acylglycerophosphotidate, n-C14:0) (EC 3.1.1.5), encoded by UM146_19260.
- 2-tetradec-7-enoyl-sn-glycerol 3-phosphate + H2O => Glycerol 3-phosphate + 2 H+ + Tetradecenoate (n-C14:1) in the cytosol. Lysophospholipase L2 (2-acylglycerophosphotidate, n-C14:1) (EC 3.1.1.5), encoded by UM146_19260.
- 2-hexadecanoyl-sn-glycerol 3-phosphate + H2O => Glycerol 3-phosphate + 2 H+ + Hexadecanoate (n-C16:0) in the cytosol. Lysophospholipase L2 (2-acylglycerophosphotidate, n-C16:0) (EC 3.1.1.5), encoded by UM146_19260.
- 2-hexadec-9-enoyl-sn-glycerol 3-phosphate + H2O => Glycerol 3-phosphate + 2 H+ + Hexadecenoate (n-C16:1) in the cytosol. Lysophospholipase L2 (2-acylglycerophosphotidate, n-C16:1), encoded by UM146_19260.
- 2-octadecanoyl-sn-glycerol 3-phosphate + H2O => Glycerol 3-phosphate + 2 H+ + Octadecanoate (n-C18:0) in the cytosol. Lysophospholipase L2 (2-acylglycerophosphotidate, n-C18:0) (EC 3.1.1.5), encoded by UM146_19260.
- 2-octadec-11-enoyl-sn-glycerol 3-phosphate + H2O => Glycerol 3-phosphate + 2 H+ + Octadecenoate (n-C18:1) in the cytosol. Lysophospholipase L2 (2-acylglycerophosphotidate, n-C18:1), encoded by UM146_19260.
- 2-Acyl-sn-glycero-3-phosphoethanolamine (n-C12:0) + H2O => Dodecanoate (n-C12:0) + Sn-Glycero-3-phosphoethanolamine + H+ in the cytosol. Lysophospholipase L2 (2-acylglycerophosphoethanolamine, n-C12:0), encoded by UM146_19260.
- 2-Acyl-sn-glycero-3-phosphoethanolamine (n-C14:0) + H2O => Sn-Glycero-3-phosphoethanolamine + H+ + Tetradecanoate (n-C14:0) in the cytosol. Lysophospholipase L2 (2-acylglycerophosphoethanolamine, n-C14:0), encoded by UM146_19260.
- 2-Acyl-sn-glycero-3-phosphoethanolamine (n-C14:1) + H2O => Sn-Glycero-3-phosphoethanolamine + H+ + Tetradecenoate (n-C14:1) in the cytosol. Lysophospholipase L2 (2-acylglycerophosphoethanolamine, n-C14:1), encoded by UM146_19260.
- 2-Acyl-sn-glycero-3-phosphoethanolamine (n-C16:0) + H2O => Sn-Glycero-3-phosphoethanolamine + H+ + Hexadecanoate (n-C16:0) in the cytosol. Lysophospholipase L2 (2-acylglycerophosphoethanolamine, n-C16:0) (EC 3.1.1.5), encoded by UM146_19260.
- 2-Acyl-sn-glycero-3-phosphoethanolamine (n-C16:1) + H2O => Sn-Glycero-3-phosphoethanolamine + H+ + Hexadecenoate (n-C16:1) in the cytosol. Lysophospholipase L2 (2-acylglycerophosphoethanolamine, n-C16:1), encoded by UM146_19260.
- 2-Acyl-sn-glycero-3-phosphoethanolamine (n-C18:0) + H2O => Sn-Glycero-3-phosphoethanolamine + H+ + Octadecanoate (n-C18:0) in the cytosol. Lysophospholipase L2 (2-acylglycerophosphoethanolamine, n-C18:0) (EC 3.1.1.5), encoded by UM146_19260.
- 2-Acyl-sn-glycero-3-phosphoethanolamine (n-C18:1) + H2O => Sn-Glycero-3-phosphoethanolamine + H+ + Octadecenoate (n-C18:1) in the cytosol. Lysophospholipase L2 (2-acylglycerophosphoethanolamine, n-C18:1), encoded by UM146_19260.
- 2-Acyl-sn-glycero-3-phosphoglycerol (n-C12:0) + H2O => Dodecanoate (n-C12:0) + Glycerophosphoglycerol + H+ in the cytosol. Lysophospholipase L2 (2-acylglycerophosphoglycerol, n-C12:0), encoded by UM146_19260.
- 2-Acyl-sn-glycero-3-phosphoglycerol (n-C14:0) + H2O => Glycerophosphoglycerol + H+ + Tetradecanoate (n-C14:0) in the cytosol. Lysophospholipase L2 (2-acylglycerophosphoglycerol, n-C14:0), encoded by UM146_19260.
- 2-Acyl-sn-glycero-3-phosphoglycerol (n-C14:1) + H2O => Glycerophosphoglycerol + H+ + Tetradecenoate (n-C14:1) in the cytosol. Lysophospholipase L2 (2-acylglycerophosphoglycerol, n-C14:1), encoded by UM146_19260.
- 2-Acyl-sn-glycero-3-phosphoglycerol (n-C16:0) + H2O => Glycerophosphoglycerol + H+ + Hexadecanoate (n-C16:0) in the cytosol. Lysophospholipase L2 (2-acylglycerophosphoglycerol, n-C16:0), encoded by UM146_19260.
- 2-Acyl-sn-glycero-3-phosphoglycerol (n-C16:1) + H2O => Glycerophosphoglycerol + H+ + Hexadecenoate (n-C16:1) in the cytosol. Lysophospholipase L2 (2-acylglycerophosphoglycerol, n-C16:1), encoded by UM146_19260.
- 2-Acyl-sn-glycero-3-phosphoglycerol (n-C18:0) + H2O => Glycerophosphoglycerol + H+ + Octadecanoate (n-C18:0) in the cytosol. Lysophospholipase L2 (2-acylglycerophosphoglycerol, n-C18:0), encoded by UM146_19260.
- 2-Acyl-sn-glycero-3-phosphoglycerol (n-C18:1) + H2O => Glycerophosphoglycerol + H+ + Octadecenoate (n-C18:1) in the cytosol. Lysophospholipase L2 (2-acylglycerophosphoglycerol, n-C18:1), encoded by UM146_19260.
- H2O + Phosphatidylglycerophosphate (dihexadecanoyl, n-C16:0) => Phosphatidylglycerol (dihexadecanoyl, n-C16:0) + Phosphate in the periplasm. Phosphatidylglycerol phosphate phosphatase (periplasm, n-C16:0) (EC 3.1.3.27), encoded by UM146_15270 or UM146_10380.
- 2 Phosphatidylglycerol (dihexadecanoyl, n-C16:0) <=> Cardiolipin (tetrahexadecanoyl, n-C16:0) + Glycerol in the periplasm. Cardiolipin synthase (periplasmic, n-C16:0), encoded by UM146_13700 or cls [UM146_10825].
- Cardiolipin (tetrahexadecanoyl, n-C16:0) + H2O => H+ + 1,2-dihexadecanoyl-sn-glycerol 3-phosphate + Phosphatidylglycerol (dihexadecanoyl, n-C16:0) in the periplasm. Cardiolipin hydrolase (periplasm, n-C16:0), no gene assigned.
- H2O + 1,2-dihexadecanoyl-sn-glycerol 3-phosphate => 1,2-Diacyl-sn-glycerol (dihexadecanoyl, n-C16:0) + Phosphate in the periplasm. Phosphatidate phosphatase (periplasmic, n-C16:0) (EC 3.1.3.4), encoded by UM146_10380.
- H2O + 1,2-dihexadecanoyl-sn-glycerol 3-phosphate => 2-hexadecanoyl-sn-glycerol 3-phosphate + Hexadecanoate (n-C16:0) in the periplasm. Phospholipase A1 (phosphatidate, n-C16:0) (periplasm) (EC 3.1.1.32), encoded by UM146_19240.
- H2O + 1,2-dihexadecanoyl-sn-glycerol 3-phosphate => 1-hexadecanoyl-sn-glycerol 3-phosphate + H+ + Hexadecanoate (n-C16:0) in the periplasm. Phospholipase A2 (phosphatidate, n-C16:0) (periplasm) (EC 3.1.1.4), encoded by UM146_19240.
- 1-hexadecanoyl-sn-glycerol 3-phosphate + H2O => Glycerol 3-phosphate + H+ + Hexadecanoate (n-C16:0) in the periplasm. Lysophospholipase L1 (2-acylglycerophosphotidate, n-C16:0) (periplasm) (EC 3.1.1.5), encoded by UM146_14855.
- H2O + Phosphatidylglycerol (dihexadecanoyl, n-C16:0) => 1-Acyl-sn-glycero-3-phosphoglycerol (n-C16:0) + H+ + Hexadecanoate (n-C16:0) in the periplasm. Phospholipase A2 (phosphatidylglycerol, n-C16:0) (periplasm), encoded by UM146_19240.
- 1-Acyl-sn-glycero-3-phosphoglycerol (n-C16:0) + H2O => Glycerophosphoglycerol + H+ + Hexadecanoate (n-C16:0) in the periplasm. Lysophospholipase L1 (2-acylglycerophosphoglycerol, n-C16:0) (periplasm), encoded by UM146_14855.
- Glycerophosphoglycerol + H2O => Glycerol 3-phosphate + Glycerol + H+ in the periplasm. Glycerophosphodiester phosphodiesterase (Glycerophosphoglycerol) (EC 3.1.4.46), encoded by glpQ [UM146_05615].
- 2 Phosphatidylglycerol (dioctadec-11-enoyl, n-C18:1) <=> Cardiolipin (tetraoctadec-11-enoyl, n-C18:1) + Glycerol in the periplasm. Cardiolipin synthase (periplasmic, n-C18:1), encoded by UM146_13700 or cls [UM146_10825].
- Cardiolipin (tetraoctadec-11-enoyl, n-C18:1) + H2O => H+ + 1,2-dioctadec-11-enoyl-sn-glycerol 3-phosphate + Phosphatidylglycerol (dioctadec-11-enoyl, n-C18:1) in the periplasm. Cardiolipin hydrolase (periplasm, n-C18:1), no gene assigned.
- H2O + 1,2-dioctadec-11-enoyl-sn-glycerol 3-phosphate => 1,2-Diacyl-sn-glycerol (dioctadec-11-enoyl, n-C18:1) + Phosphate in the periplasm. Phosphatidate phosphatase (periplasmic, n-C18:1), encoded by UM146_10380.
- H2O + 1,2-dioctadec-11-enoyl-sn-glycerol 3-phosphate => 2-octadec-11-enoyl-sn-glycerol 3-phosphate + Octadecenoate (n-C18:1) in the periplasm. Phospholipase A1 (phosphatidate, n-C18:1) (periplasm), encoded by UM146_19240.
- H2O + 1,2-dioctadec-11-enoyl-sn-glycerol 3-phosphate => 1-octadec-11-enoyl-sn-glycerol 3-phosphate + H+ + Octadecenoate (n-C18:1) in the periplasm. Phospholipase A2 (phosphatidate, n-C18:1) (periplasm), encoded by UM146_19240.
- 1-octadec-11-enoyl-sn-glycerol 3-phosphate + H2O => Glycerol 3-phosphate + H+ + Octadecenoate (n-C18:1) in the periplasm. Lysophospholipase L1 (2-acylglycerophosphotidate, n-C18:1) (periplasm), encoded by UM146_14855.
- H2O + Phosphatidylglycerol (dioctadec-11-enoyl, n-C18:1) => 1-Acyl-sn-glycero-3-phosphoglycerol (n-C18:1) + H+ + Octadecenoate (n-C18:1) in the periplasm. Phospholipase A2 (phosphatidylglycerol, n-C18:1) (periplasm), encoded by UM146_19240.
- 1-Acyl-sn-glycero-3-phosphoglycerol (n-C18:1) + H2O => Glycerophosphoglycerol + H+ + Octadecenoate (n-C18:1) in the periplasm. Lysophospholipase L1 (2-acylglycerophosphoglycerol, n-C18:1) (periplasm), encoded by UM146_14855.
- H2O + Phosphatidylglycerol (dioctadec-11-enoyl, n-C18:1) => 2-Acyl-sn-glycero-3-phosphoglycerol (n-C18:1) + H+ + Octadecenoate (n-C18:1) in the periplasm. Phospholipase A1 (phosphatidylglycerol, n-C18:1) (periplasm), encoded by UM146_19240.
- 2 Phosphatidylglycerol (dioctadecanoyl, n-C18:0) <=> Cardiolipin (tetraoctadecanoyl, n-C18:0) + Glycerol in the periplasm. Cardiolipin synthase (periplasmic, n-C18:0), encoded by UM146_13700 or cls [UM146_10825].
- Cardiolipin (tetraoctadecanoyl, n-C18:0) + H2O => H+ + 1,2-dioctadecanoyl-sn-glycerol 3-phosphate + Phosphatidylglycerol (dioctadecanoyl, n-C18:0) in the periplasm. Cardiolipin hydrolase (periplasm, n-C18:0), no gene assigned.
- H2O + 1,2-dioctadecanoyl-sn-glycerol 3-phosphate => 1,2-Diacyl-sn-glycerol (dioctadecanoyl, n-C18:0) + Phosphate in the periplasm. Phosphatidate phosphatase (periplasmic, n-C18:0), encoded by UM146_10380.
- H2O + 1,2-dioctadecanoyl-sn-glycerol 3-phosphate => 2-octadecanoyl-sn-glycerol 3-phosphate + Octadecanoate (n-C18:0) in the periplasm. Phospholipase A1 (phosphatidate, n-C18:0) (periplasm) (EC 3.1.1.32), encoded by UM146_19240.
- H2O + 1,2-dioctadecanoyl-sn-glycerol 3-phosphate => 1-octadecanoyl-sn-glycerol 3-phosphate + H+ + Octadecanoate (n-C18:0) in the periplasm. Phospholipase A2 (phosphatidate, n-C18:0) (periplasm) (EC 3.1.1.4), encoded by UM146_19240.
- 1-octadecanoyl-sn-glycerol 3-phosphate + H2O => Glycerol 3-phosphate + H+ + Octadecanoate (n-C18:0) in the periplasm. Lysophospholipase L1 (2-acylglycerophosphotidate, n-C18:0) (periplasm) (EC 3.1.1.5), encoded by UM146_14855.
- H2O + Phosphatidylglycerol (dioctadecanoyl, n-C18:0) => 1-Acyl-sn-glycero-3-phosphoglycerol (n-C18:0) + H+ + Octadecanoate (n-C18:0) in the periplasm. Phospholipase A2 (phosphatidylglycerol, n-C18:0) (periplasm), encoded by UM146_19240.
- 1-Acyl-sn-glycero-3-phosphoglycerol (n-C18:0) + H2O => Glycerophosphoglycerol + H+ + Octadecanoate (n-C18:0) in the periplasm. Lysophospholipase L1 (2-acylglycerophosphoglycerol, n-C18:0) (periplasm), encoded by UM146_14855.
- H2O + Phosphatidylglycerol (dioctadecanoyl, n-C18:0) => 2-Acyl-sn-glycero-3-phosphoglycerol (n-C18:0) + H+ + Octadecanoate (n-C18:0) in the periplasm. Phospholipase A1 (phosphatidylglycerol, n-C18:0) (periplasm), encoded by UM146_19240.
- 2 Phosphatidylglycerol (didodecanoyl, n-C12:0) <=> Cardiolipin (tetradodecanoyl, n-C12:0) + Glycerol in the periplasm. Cardiolipin synthase (periplasmic, n-C12:0), encoded by UM146_13700 or cls [UM146_10825].
- Cardiolipin (tetradodecanoyl, n-C12:0) + H2O => H+ + 1,2-didodecanoyl-sn-glycerol 3-phosphate + Phosphatidylglycerol (didodecanoyl, n-C12:0) in the periplasm. Cardiolipin hydrolase (periplasm, n-C12:0), no gene assigned.
- H2O + 1,2-didodecanoyl-sn-glycerol 3-phosphate => 1,2-Diacyl-sn-glycerol (didodecanoyl, n-C12:0) + Phosphate in the periplasm. Phosphatidate phosphatase (periplasmic, n-C12:0), encoded by UM146_10380.
- H2O + 1,2-didodecanoyl-sn-glycerol 3-phosphate => 2-dodecanoyl-sn-glycerol 3-phosphate + Dodecanoate (n-C12:0) in the periplasm. Phospholipase A1 (phosphatidate, n-C12:0) (periplasm) (EC 3.1.1.32), encoded by UM146_19240.
- H2O + 1,2-didodecanoyl-sn-glycerol 3-phosphate => 1-dodecanoyl-sn-glycerol 3-phosphate + Dodecanoate (n-C12:0) + H+ in the periplasm. Phospholipase A2 (phosphatidate, n-C12:0) (periplasm) (EC 3.1.1.4), encoded by UM146_19240.
- 1-dodecanoyl-sn-glycerol 3-phosphate + H2O => Dodecanoate (n-C12:0) + Glycerol 3-phosphate + H+ in the periplasm. Lysophospholipase L1 (2-acylglycerophosphotidate, n-C12:0) (periplasm) (EC 3.1.1.5), encoded by UM146_14855.
- H2O + Phosphatidylglycerol (didodecanoyl, n-C12:0) => 1-Acyl-sn-glycero-3-phosphoglycerol (n-C12:0) + Dodecanoate (n-C12:0) + H+ in the periplasm. Phospholipase A2 (phosphatidylglycerol, n-C12:0) (periplasm), encoded by UM146_19240.
- 1-Acyl-sn-glycero-3-phosphoglycerol (n-C12:0) + H2O => Dodecanoate (n-C12:0) + Glycerophosphoglycerol + H+ in the periplasm. Lysophospholipase L1 (2-acylglycerophosphoglycerol, n-C12:0) (periplasm), encoded by UM146_14855.
- H2O + Phosphatidylglycerol (didodecanoyl, n-C12:0) => 2-Acyl-sn-glycero-3-phosphoglycerol (n-C12:0) + Dodecanoate (n-C12:0) + H+ in the periplasm. Phospholipase A1 (phosphatidylglycerol, n-C12:0) (periplasm), encoded by UM146_19240.
- 2 Phosphatidylglycerol (ditetradecanoyl, n-C14:0) <=> Cardiolipin (tetratetradecanoyl, n-C14:0) + Glycerol in the periplasm. Cardiolipin synthase (periplasmic, n-C14:0), encoded by cls [UM146_10825] or UM146_13700.
- Cardiolipin (tetratetradecanoyl, n-C14:0) + H2O => H+ + 1,2-ditetradecanoyl-sn-glycerol 3-phosphate + Phosphatidylglycerol (ditetradecanoyl, n-C14:0) in the periplasm. Cardiolipin hydrolase (periplasm, n-C14:0), no gene assigned.
- H2O + 1,2-ditetradecanoyl-sn-glycerol 3-phosphate => 1,2-Diacyl-sn-glycerol (ditetradecanoyl, n-C14:0) + Phosphate in the periplasm. Phosphatidate phosphatase (periplasmic, n-C14:0), encoded by UM146_10380.
- H2O + 1,2-ditetradecanoyl-sn-glycerol 3-phosphate => 2-tetradecanoyl-sn-glycerol 3-phosphate + Tetradecanoate (n-C14:0) in the periplasm. Phospholipase A1 (phosphatidate, n-C14:0) (periplasm) (EC 3.1.1.32), encoded by UM146_19240.
- H2O + 1,2-ditetradecanoyl-sn-glycerol 3-phosphate => 1-tetradecanoyl-sn-glycerol 3-phosphate + H+ + Tetradecanoate (n-C14:0) in the periplasm. Phospholipase A2 (phosphatidate, n-C14:0) (periplasm) (EC 3.1.1.4), encoded by UM146_19240.
- 1-tetradecanoyl-sn-glycerol 3-phosphate + H2O => Glycerol 3-phosphate + H+ + Tetradecanoate (n-C14:0) in the periplasm. Lysophospholipase L1 (2-acylglycerophosphotidate, n-C14:0) (periplasm) (EC 3.1.1.5), encoded by UM146_14855.
- H2O + Phosphatidylglycerol (ditetradecanoyl, n-C14:0) => 1-Acyl-sn-glycero-3-phosphoglycerol (n-C14:0) + H+ + Tetradecanoate (n-C14:0) in the periplasm. Phospholipase A2 (phosphatidylglycerol, n-C14:0) (periplasm), encoded by UM146_19240.
- 1-Acyl-sn-glycero-3-phosphoglycerol (n-C14:0) + H2O => Glycerophosphoglycerol + H+ + Tetradecanoate (n-C14:0) in the periplasm. Lysophospholipase L1 (2-acylglycerophosphoglycerol, n-C14:0) (periplasm), encoded by UM146_14855.
- H2O + Phosphatidylglycerol (ditetradecanoyl, n-C14:0) => 2-Acyl-sn-glycero-3-phosphoglycerol (n-C14:0) + H+ + Tetradecanoate (n-C14:0) in the periplasm. Phospholipase A1 (phosphatidylglycerol, n-C14:0) (periplasm), encoded by UM146_19240.
- 2 Phosphatidylglycerol (ditetradec-7-enoyl, n-C14:1) <=> Cardiolipin (tetratetradec-7-enoyl, n-C14:1) + Glycerol in the periplasm. Cardiolipin synthase (periplasmic, n-C14:1), encoded by UM146_13700 or cls [UM146_10825].
- Cardiolipin (tetratetradec-7-enoyl, n-C14:1) + H2O => H+ + 1,2-ditetradec-7-enoyl-sn-glycerol 3-phosphate + Phosphatidylglycerol (ditetradec-7-enoyl, n-C14:1) in the periplasm. Cardiolipin hydrolase (periplasm, n-C14:1), no gene assigned.
- H2O + 1,2-ditetradec-7-enoyl-sn-glycerol 3-phosphate => 1,2-Diacyl-sn-glycerol (ditetradec-7-enoyl, n-C14:1) + Phosphate in the periplasm. Phosphatidate phosphatase (periplasmic, n-C14:1), encoded by UM146_10380.
- H2O + 1,2-ditetradec-7-enoyl-sn-glycerol 3-phosphate => 2-tetradec-7-enoyl-sn-glycerol 3-phosphate + Tetradecenoate (n-C14:1) in the periplasm. Phospholipase A1 (phosphatidate, n-C14:1) (periplasm) (EC 3.1.1.32), encoded by UM146_19240.
- H2O + 1,2-ditetradec-7-enoyl-sn-glycerol 3-phosphate => 1-tetradec-7-enoyl-sn-glycerol 3-phosphate + H+ + Tetradecenoate (n-C14:1) in the periplasm. Phospholipase A2 (phosphatidate, n-C14:1) (periplasm) (EC 3.1.1.4), encoded by UM146_19240.
- 1-tetradec-7-enoyl-sn-glycerol 3-phosphate + H2O => Glycerol 3-phosphate + H+ + Tetradecenoate (n-C14:1) in the periplasm. Lysophospholipase L1 (2-acylglycerophosphotidate, n-C14:1) (periplasm) (EC 3.1.1.5), encoded by UM146_14855.
- H2O + Phosphatidylglycerol (ditetradec-7-enoyl, n-C14:1) => 1-Acyl-sn-glycero-3-phosphoglycerol (n-C14:1) + H+ + Tetradecenoate (n-C14:1) in the periplasm. Phospholipase A2 (phosphatidylglycerol, n-C14:1) (periplasm), encoded by UM146_19240.
- 1-Acyl-sn-glycero-3-phosphoglycerol (n-C14:1) + H2O => Glycerophosphoglycerol + H+ + Tetradecenoate (n-C14:1) in the periplasm. Lysophospholipase L1 (2-acylglycerophosphoglycerol, n-C14:1) (periplasm), encoded by UM146_14855.
- H2O + Phosphatidylglycerol (ditetradec-7-enoyl, n-C14:1) => 2-Acyl-sn-glycero-3-phosphoglycerol (n-C14:1) + H+ + Tetradecenoate (n-C14:1) in the periplasm. Phospholipase A1 (phosphatidylglycerol, n-C14:1) (periplasm), encoded by UM146_19240.
- 2 Phosphatidylglycerol (dihexadec-9-enoyl, n-C16:1) <=> Cardiolipin (tetrahexadec-9-enoyl, n-C16:1) + Glycerol in the periplasm. Cardiolipin synthase (periplasmic, n-C16:1), encoded by cls [UM146_10825] or UM146_13700.
- Cardiolipin (tetrahexadec-9-enoyl, n-C16:1) + H2O => H+ + 1,2-dihexadec-9-enoyl-sn-glycerol 3-phosphate + Phosphatidylglycerol (dihexadec-9-enoyl, n-C16:1) in the periplasm. Cardiolipin hydrolase (periplasm, n-C16:1), no gene assigned.
- H2O + 1,2-dihexadec-9-enoyl-sn-glycerol 3-phosphate => 1,2-Diacyl-sn-glycerol (dihexadec-9-enoyl, n-C16:1) + Phosphate in the periplasm. Phosphatidate phosphatase (periplasmic, n-C16:1), encoded by UM146_10380.
- H2O + 1,2-dihexadec-9-enoyl-sn-glycerol 3-phosphate => 2-hexadec-9-enoyl-sn-glycerol 3-phosphate + Hexadecenoate (n-C16:1) in the periplasm. Phospholipase A1 (phosphatidate, n-C16:1) (periplasm), encoded by UM146_19240.
- H2O + 1,2-dihexadec-9-enoyl-sn-glycerol 3-phosphate => 1-hexadec-9-enoyl-sn-glycerol 3-phosphate + H+ + Hexadecenoate (n-C16:1) in the periplasm. Phospholipase A2 (phosphatidate, n-C16:1) (periplasm), encoded by UM146_19240.
- 1-hexadec-9-enoyl-sn-glycerol 3-phosphate + H2O => Glycerol 3-phosphate + H+ + Hexadecenoate (n-C16:1) in the periplasm. Lysophospholipase L1 (2-acylglycerophosphotidate, n-C16:1) (periplasm), encoded by UM146_14855.
- H2O + Phosphatidylglycerol (dihexadec-9-enoyl, n-C16:1) => 1-Acyl-sn-glycero-3-phosphoglycerol (n-C16:1) + H+ + Hexadecenoate (n-C16:1) in the periplasm. Phospholipase A2 (phosphatidylglycerol, n-C16:1) (periplasm), encoded by UM146_19240.
- 1-Acyl-sn-glycero-3-phosphoglycerol (n-C16:1) + H2O => Glycerophosphoglycerol + H+ + Hexadecenoate (n-C16:1) in the periplasm. Lysophospholipase L1 (2-acylglycerophosphoglycerol, n-C16:1) (periplasm), encoded by UM146_14855.
- H2O + Phosphatidylglycerol (dihexadec-9-enoyl, n-C16:1) => 2-Acyl-sn-glycero-3-phosphoglycerol (n-C16:1) + H+ + Hexadecenoate (n-C16:1) in the periplasm. Phospholipase A1 (phosphatidylglycerol, n-C16:1) (periplasm), encoded by UM146_19240.
- H2O + Phosphatidylglycerol (dihexadecanoyl, n-C16:0) => 2-Acyl-sn-glycero-3-phosphoglycerol (n-C16:0) + H+ + Hexadecanoate (n-C16:0) in the periplasm. Phospholipase A1 (phosphatidylglycerol, n-C16:0) (periplasm), encoded by UM146_19240.
- H2O + Phosphatidylglycerophosphate (dihexadec-9-enoyl, n-C16:1) => Phosphatidylglycerol (dihexadec-9-enoyl, n-C16:1) + Phosphate in the periplasm. Phosphatidylglycerol phosphate phosphatase (periplasm, n-C16:1) (EC 3.1.3.27), encoded by UM146_15270 or UM146_10380.
- H2O + Phosphatidylglycerophosphate (dioctadecanoyl, n-C18:0) => Phosphatidylglycerol (dioctadecanoyl, n-C18:0) + Phosphate in the periplasm. Phosphatidylglycerol phosphate phosphatase (periplasm, n-C18:0) (EC 3.1.3.27), encoded by UM146_15270 or UM146_10380.
- H2O + Phosphatidylglycerophosphate (dioctadec-11-enoyl, n-C18:1) => Phosphatidylglycerol (dioctadec-11-enoyl, n-C18:1) + Phosphate in the periplasm. Phosphatidylglycerol phosphate phosphatase (periplasm, n-C18:1) (EC 3.1.3.27), encoded by UM146_15270 or UM146_10380.
- H2O + Phosphatidylglycerophosphate (didodecanoyl, n-C12:0) => Phosphatidylglycerol (didodecanoyl, n-C12:0) + Phosphate in the periplasm. Phosphatidylglycerol phosphate phosphatase (periplasm, n-C14:0) (EC 3.1.3.27), encoded by UM146_15270 or UM146_10380.
- H2O + Phosphatidylglycerophosphate (ditetradecanoyl, n-C14:0) => Phosphatidylglycerol (ditetradecanoyl, n-C14:0) + Phosphate in the periplasm. Phosphatidylglycerol phosphate phosphatase (periplasm, n-C14:0), encoded by UM146_15270 or UM146_10380.
- H2O + Phosphatidylglycerophosphate (ditetradec-7-enoyl, n-C14:1) => Phosphatidylglycerol (ditetradec-7-enoyl, n-C14:1) + Phosphate in the periplasm. Phosphatidylglycerol phosphate phosphatase (periplasm, n-C14:1), encoded by UM146_15270 or UM146_10380.
- H2O + Phosphatidylethanolamine (didodecanoyl, n-C12:0) => 2-Acyl-sn-glycero-3-phosphoethanolamine (n-C12:0) + Dodecanoate (n-C12:0) + H+ in the periplasm. Phospholipase A1 (phosphatidylethanolamine, n-C12:0) (periplasm), encoded by UM146_19240.
- H2O + Phosphatidylethanolamine (ditetradecanoyl, n-C14:0) => 2-Acyl-sn-glycero-3-phosphoethanolamine (n-C14:0) + H+ + Tetradecanoate (n-C14:0) in the periplasm. Phospholipase A1 (phosphatidylethanolamine, n-C14:0) (periplasm), encoded by UM146_19240.
- H2O + Phosphatidylethanolamine (dioctadec-11-enoyl, n-C18:1) => 1-Acyl-sn-glycero-3-phosphoethanolamine (n-C18:1) + H+ + Octadecenoate (n-C18:1) in the periplasm. Phospholipase A2 (phosphatidylethanolamine, n-C18:1) (periplasm), encoded by UM146_19240.
- 1-Acyl-sn-glycero-3-phosphoethanolamine (n-C18:1) + H2O => Sn-Glycero-3-phosphoethanolamine + H+ + Octadecenoate (n-C18:1) in the periplasm. Lysophospholipase L1 (2-acylglycerophosphoethanolamine, n-C18:1) (periplasm), encoded by UM146_14855.
- Sn-Glycero-3-phosphoethanolamine + H2O => Ethanolamine + Glycerol 3-phosphate + H+ in the periplasm. Glycerophosphodiester phosphodiesterase (Glycerophosphoethanolamine) (EC 3.1.4.46, 3.1.4.2), encoded by glpQ [UM146_05615].
- H2O + Phosphatidylethanolamine (ditetradec-7-enoyl, n-C14:1) => 2-Acyl-sn-glycero-3-phosphoethanolamine (n-C14:1) + H+ + Tetradecenoate (n-C14:1) in the periplasm. Phospholipase A1 (phosphatidylethanolamine, n-C14:1) (periplasm), encoded by UM146_19240.
- H2O + Phosphatidylethanolamine (dihexadecanoyl, n-C16:0) => 2-Acyl-sn-glycero-3-phosphoethanolamine (n-C16:0) + H+ + Hexadecanoate (n-C16:0) in the periplasm. Phospholipase A1 (phosphatidylethanolamine, n-C16:0) (periplasm) (EC 3.1.1.32), encoded by UM146_19240.
- H2O + Phosphatidylethanolamine (dihexadec-9enoyl, n-C16:1) => 2-Acyl-sn-glycero-3-phosphoethanolamine (n-C16:1) + H+ + Hexadecenoate (n-C16:1) in the periplasm. Phospholipase A1 (phosphatidylethanolamine, n-C16:1) (periplasm), encoded by UM146_19240.
- H2O + Phosphatidylethanolamine (dioctadecanoyl, n-C18:0) => 2-Acyl-sn-glycero-3-phosphoethanolamine (n-C18:0) + H+ + Octadecanoate (n-C18:0) in the periplasm. Phospholipase A1 (phosphatidylethanolamine, n-C18:0) (periplasm) (EC 3.1.1.32), encoded by UM146_19240.
- H2O + Phosphatidylethanolamine (dioctadec-11-enoyl, n-C18:1) => 2-Acyl-sn-glycero-3-phosphoethanolamine (n-C18:1) + H+ + Octadecenoate (n-C18:1) in the periplasm. Phospholipase A1 (phosphatidylethanolamine, n-C18:1) (periplasm), encoded by UM146_19240.
- H2O + Phosphatidylethanolamine (didodecanoyl, n-C12:0) => 1-Acyl-sn-glycero-3-phosphoethanolamine (n-C12:0) + Dodecanoate (n-C12:0) + H+ in the periplasm. Phospholipase A2 (phosphatidylethanolamine, n-C12:0) (periplasm), encoded by UM146_19240.
- 1-Acyl-sn-glycero-3-phosphoethanolamine (n-C12:0) + H2O => Dodecanoate (n-C12:0) + Sn-Glycero-3-phosphoethanolamine + H+ in the periplasm. Lysophospholipase L1 (2-acylglycerophosphoethanolamine, n-C12:0) (periplasm), encoded by UM146_14855.
- H2O + Phosphatidylethanolamine (ditetradecanoyl, n-C14:0) => 1-Acyl-sn-glycero-3-phosphoethanolamine (n-C14:0) + H+ + Tetradecanoate (n-C14:0) in the periplasm. Phospholipase A2 (phosphatidylethanolamine, n-C14:0) (periplasm), encoded by UM146_19240.
- 1-Acyl-sn-glycero-3-phosphoethanolamine (n-C14:0) + H2O => Sn-Glycero-3-phosphoethanolamine + H+ + Tetradecanoate (n-C14:0) in the periplasm. Lysophospholipase L1 (2-acylglycerophosphoethanolamine, n-C14:0) (periplasm), encoded by UM146_14855.
- H2O + Phosphatidylethanolamine (ditetradec-7-enoyl, n-C14:1) => 1-Acyl-sn-glycero-3-phosphoethanolamine (n-C14:1) + H+ + Tetradecenoate (n-C14:1) in the periplasm. Phospholipase A2 (phosphatidylethanolamine, n-C14:1) (periplasm), encoded by UM146_19240.
- 1-Acyl-sn-glycero-3-phosphoethanolamine (n-C14:1) + H2O => Sn-Glycero-3-phosphoethanolamine + H+ + Tetradecenoate (n-C14:1) in the periplasm. Lysophospholipase L1 (2-acylglycerophosphoethanolamine, n-C14:1) (periplasm), encoded by UM146_14855.
- H2O + Phosphatidylethanolamine (dihexadecanoyl, n-C16:0) => 1-Acyl-sn-glycero-3-phosphoethanolamine (n-C16:0) + H+ + Hexadecanoate (n-C16:0) in the periplasm. Phospholipase A2 (phosphatidylethanolamine, n-C16:0) (periplasm), encoded by UM146_19240.
- 1-Acyl-sn-glycero-3-phosphoethanolamine (n-C16:0) + H2O => Sn-Glycero-3-phosphoethanolamine + H+ + Hexadecanoate (n-C16:0) in the periplasm. Lysophospholipase L1 (2-acylglycerophosphoethanolamine, n-C16:0) (periplasm), encoded by UM146_14855.
- H2O + Phosphatidylethanolamine (dihexadec-9enoyl, n-C16:1) => 1-Acyl-sn-glycero-3-phosphoethanolamine (n-C16:1) + H+ + Hexadecenoate (n-C16:1) in the periplasm. Phospholipase A2 (phosphatidylethanolamine, n-C16:1) (periplasm), encoded by UM146_19240.
- 1-Acyl-sn-glycero-3-phosphoethanolamine (n-C16:1) + H2O => Sn-Glycero-3-phosphoethanolamine + H+ + Hexadecenoate (n-C16:1) in the periplasm. Lysophospholipase L1 (2-acylglycerophosphoethanolamine, n-C16:1) (periplasm), encoded by UM146_14855.
- H2O + Phosphatidylethanolamine (dioctadecanoyl, n-C18:0) => 1-Acyl-sn-glycero-3-phosphoethanolamine (n-C18:0) + H+ + Octadecanoate (n-C18:0) in the periplasm. Phospholipase A2 (phosphatidylethanolamine, n-C18:0) (periplasm), encoded by UM146_19240.
- 1-Acyl-sn-glycero-3-phosphoethanolamine (n-C18:0) + H2O => Sn-Glycero-3-phosphoethanolamine + H+ + Octadecanoate (n-C18:0) in the periplasm. Lysophospholipase L1 (2-acylglycerophosphoethanolamine, n-C18:0) (periplasm), encoded by UM146_14855.